Curated chemical-gene interactions, Comparative Toxicogenomics Database
Organism: Xenopus laevis

Effects on cell and tissue processes:
- the compound inhibits the reaction [4-xylene results in decreased action potential], in Superior Colliculi, Neurons (PMID 31811891)
- the compound inhibits the reaction [4-xylene results in decreased dendrite arborization], in Superior Colliculi, Neurons (PMID 31811891)
- the compound inhibits the reaction [[4-xylene results in decreased visual perception] which results in decreased dendrite extension], in Superior Colliculi, Neurons (PMID 31811891)
- the compound inhibits the reaction [4-xylene results in decreased excitatory chemical synaptic transmission], in Superior Colliculi, Neurons (PMID 31811891)
- the compound inhibits the reaction [4-xylene results in decreased visual perception], in Superior Colliculi, Neurons (PMID 31811891)

Compound: glucuronolactone (MeSH C004940)
